L-arginine biosynthesis in Moritella abyssi

Class: Amino-acid biosynthesis

Sub-pathway: L-ornithine from N(2)-acetyl-L-ornithine (linear)
Step 1 of 1: Acetylornithine deacetylase, gene argE, UniProt Q9K4Z2, EC 3.5.1.16
  N(2)-acetyl-L-ornithine + H2O = L-ornithine + acetate [RHEA:15941]
  Cofactors: Zn(2+), Co(2+), glutathione
  Location: Cytoplasm
  Evidence for the pathway: by sequence model

Sub-pathway: L-arginine from L-ornithine and carbamoyl phosphate
Step 1 of 3: Ornithine carbamoyltransferase, gene argF, UniProt Q9K4Y9, EC 2.1.3.3
  carbamoyl phosphate + L-ornithine = L-citrulline + phosphate + H(+) [RHEA:19513] PMID:12644485
  Regulation: Inhibited by excess of arginine and by the bisubstrate delta-N-phosphonoacetyl-L-ornithine (PALO).
  Location: Cytoplasm
  Function: Reversibly catalyzes the transfer of the carbamoyl group from carbamoyl phosphate (CP) to the N(epsilon) atom of ornithine (ORN) to produce L-citrulline, which is a substrate for argininosuccinate synthetase, the enzyme involved in the final step in arginine biosynthesis.
  Evidence for the pathway: curator inference
Step 2 of 3: Argininosuccinate synthase, gene argG, UniProt Q9K4Y8, EC 6.3.4.5
  L-citrulline + L-aspartate + ATP = 2-(N(omega)-L-arginino)succinate + AMP + diphosphate + H(+) [RHEA:10932]
  Location: Cytoplasm
  Evidence for the pathway: by sequence model
Step 3 of 3: Bifunctional protein ArgHA, gene argHA, UniProt Q9K3D6, EC 4.3.2.1, 2.3.1.1
  2-(N(omega)-L-arginino)succinate = fumarate + L-arginine [RHEA:24020]
  L-glutamate + acetyl-CoA = N-acetyl-L-glutamate + CoA + H(+) [RHEA:24292]
  Location: Cytoplasm

Sub-pathway: N(2)-acetyl-L-ornithine from L-glutamate
Step 1 of 4: Bifunctional protein ArgHA, gene argHA, UniProt Q9K3D6, EC 4.3.2.1, 2.3.1.1
  2-(N(omega)-L-arginino)succinate = fumarate + L-arginine [RHEA:24020]
  L-glutamate + acetyl-CoA = N-acetyl-L-glutamate + CoA + H(+) [RHEA:24292]
  Location: Cytoplasm
Step 2 of 4: Acetylglutamate kinase, gene argB, UniProt Q9K4Z0, EC 2.7.2.8
  N-acetyl-L-glutamate + ATP = N-acetyl-L-glutamyl 5-phosphate + ADP [RHEA:14629]
  Location: Cytoplasm
  Evidence for the pathway: by sequence model
Step 3 of 4: N-acetyl-gamma-glutamyl-phosphate reductase, gene argC, UniProt Q9K4Z1, EC 1.2.1.38
  N-acetyl-L-glutamate 5-semialdehyde + phosphate + NADP(+) = N-acetyl-L-glutamyl 5-phosphate + NADPH + H(+) [RHEA:21588]
  Location: Cytoplasm
  Evidence for the pathway: by sequence model
